Enzyme: S-adenosyl-L-methionine lyase
EC 4.4.1.42
Class: Lyases > Carbon-sulfur lyases > Carbon-sulfur lyases (only sub-subclass identified to date)
Systematic name: S-adenosyl-L-methionine S-methyl-5'-thioadenosine-lyase (cyclizing; L-homoserine lactone-forming)
Also called: T3p01 (gene name); SAM lyase; SAMase; adenosylmethionine cyclotransferase; S-adenosyl-L-methionine alkyltransferase (cyclizing)

## Reaction
- S-adenosyl-L-methionine = L-homoserine lactone + S-methyl-5'-thioadenosine

## Reactions in KEGG
- S-Adenosyl-L-methionine <=> L-Homoserine lactone + 5'-Methylthioadenosine (R13107)

## Substrates
- S-adenosyl-L-methionine

## Products
- L-homoserine lactone; S-methyl-5'-thioadenosine

## Comment
- The enzyme was originally described from the yeast Saccharomyces cerevisiae (as EC 2.5.1.4), though it had not been well characterized. It was also incorrectly described from several bacteriophages as a hydrolase (EC 3.13.2.2). Later work has shown the bacteriophage enzyme to be a lyase. The enzyme binds its substrate at the border between two subunits of a trimeric complex in a position that prevents it from interacting with water. Instead, the substrate reacts with itself and splits in two. The product, L-homoserine lactone, spontaneously hydrolyses to L-homoserine.

## Orthologs
- Enterobacteria phage S-adenosyl-L-methionine lyase (SAMase, K21534)

## History
- EC 4.4.1.42 created 2022 (EC 2.5.1.4 created 1965, incorporated 2022, EC 3.13.2.2 created 1972 as EC 3.3.1.2, modified 1976, modified 2018, transferred 2022 to EC 3.13.2.2, incorporated 2022)

## References
- MUDD SH. The mechanism of the enzymatic cleavage of S-adenosylmethionine to alpha-amino-gamma-butyrolactone. J Biol Chem 234:1784-6 (1959) PMID:13672964
- MUDD SH. Enzymatic cleavage of S-adenosylmethionine. J Biol Chem 234:87-92 (1959) PMID:13610898
- Hausmann R. Synthesis of an S-adenosylmethionine-cleaving enzyme in T3-infected Escherichia coli and its disturbance by co-infection with enzymatically incompetent bacteriophage. J Virol 1:57-63 (1967) PMID:4918233
- Studier FW and Movva NR. SAMase gene of bacteriophage T3 is responsible for overcoming host restriction. J Virol 19:136-45 (1976) PMID:781304
- Guo X et al. Structure and mechanism of a phage-encoded SAM lyase revises catalytic function of enzyme family. Elife 10:e61818 (2021) PMID:33567250
